Aminoadip.-S (cpd12734) in ModelSEED biochemistry

formula C6H10NO3RS, charge 0, mass 176.0; SMILES *SC(=O)CCC[C@H]([NH3+])C(=O)[O-]

Synonyms: alpha-Aminoadipoyl-S-acyl enzyme

KEGG C05535

Formed in:
- alpha-Aminoadipoyl-C6-AMP + Holo-Lys2 <=> AMP + H+ + Aminoadip.-S (rxn06802, EC 1.2.1.31)
Consumed in:
- NADPH + H+ + Aminoadip.-S <=> NADP + Allysine + Holo-Lys2 (rxn06675, EC 1.2.1.31)